Receptor: Tyro3
Organism: Mus musculus
Protein name: Tyrosine-protein kinase receptor TYRO3

Ligands in cell-cell communication lists:
- Gas6 (Growth arrest-specific protein 6): listed by Baccin 2020, Cain 2020, CellChatDB v2, CellTalkDB, ConnectomeDB2025, Ding 2016, LIANA mouse consensus, NicheNet v1, OmniPath ligrecextra, Skelly 2018; GAS signalling; secreted signaling; inferred from the human pair; stimulation; secreted ligand; curators' verdict: correct; PMID 27801848, 7867073, 25074926, 8621659, 8939948, 25568918
- Pros1 (Vitamin K-dependent protein S): listed by Baccin 2020, Cain 2020, CellChatDB v2, CellTalkDB, ConnectomeDB2025, Ding 2016, LIANA mouse consensus, NicheNet v1, OmniPath ligrecextra, Skelly 2018; PROS signalling; secreted signaling; stimulation; secreted ligand; curators' verdict: correct; PMID 30501104, 7867073, 25074926, 8641360, 25568918
- Tulp1 (Tubby-related protein 1): listed by CellChatDB v2, ConnectomeDB2025, OmniPath ligrecextra; TULP signalling; secreted signaling; inferred from the human pair; PMID 20978472
- Vegfa (Vascular endothelial growth factor A, long form): listed by Cain 2020, LIANA mouse consensus, Skelly 2018
- Vegfb (Vascular endothelial growth factor B): listed by Cain 2020, OmniPath ligrecextra, Skelly 2018
- A2m (Alpha-2-macroglobulin-P): listed by NicheNet v1; predicted
- Apoe (Apolipoprotein E): listed by NicheNet v1; predicted
- Lgals3 (Galectin-3): listed by ConnectomeDB2025; inferred from the human pair; PMID 32664510
- Tulp2 (Tubby-related protein 2): listed by CellChatDB v2; TULP signalling; secreted signaling; PMID 30501104